ZNF174 (zinc finger protein 174)
Signalling relations curated in SPIKE. Organism: Homo sapiens.

Interacts with: ZNF24 (IP) [PMID 16189514]